Patient cohorts of SARS-CoV-2 infections based on the severity of COVID-19 and underlying IFN responses
Dysregulated Interferon Response Underlying Severe COVID-19. LeAnn Lopez, et al. Viruses. 2020 Dec;12(12):1433. PMC7764122, F2

Schematic of patient cohorts of SARS-CoV-2 infections based on the severity of COVID-19 and underlying IFN responses. The effective or dysregulated interferon (IFN) response underlies the development of severe and life-threatening COVID-19. The dysregulation of IFN response can progressively result from the viral antagonism/virulence, preexisting comorbidities, gender/age inclination, and exacerbated hyper inflammation, with the extremal genetic flaws impairing the IFN signaling pathway. Hence, the prophylactic or therapeutic effect of IFN therapies should be designed and more dependent on the spatiotemporal kinetics of IFN responses during SARS-CoV-2 infection and the disease progression. In addition to its evolving antagonism to divert the host IFN response, the high contagiousness of SARS-CoV-2 also comes from the efficient virus infection and spreading by the non-hospitalized individuals who are asymptomatic or only have mild signs.

Possible Homo sapiens genes, matched automatically to the figure's text: IFNA1
